A compound

[Properties]
Formula: C6H14N2O3
Exact mass: 162.1004
Mol weight: 162.187

The compound described above: Bacillosamine
KEGG compound C21041
Also called: 2,4-Diamino-2,4,6-trideoxy-D-glucopyranose

[Cross-references]
PubChem: 254816266
